MNXR99630: Folylpolyglutamate synthetase (10fthf)

Reaction: (6R)-10-formyltetrahydrofolate + 4 ATP + 4 L-glutamate = 4 H(+) + 10-formyltetrahydrofolate-[Glu](5) + 4 ADP + 4 phosphate
Mass and charge balanced.
Compounds:
- (6R)-10-formyltetrahydrofolate (MNXM1102376; chebi:195366), C20H21N7O7, charge -2, SMILES NC1=NC2=C(N[C@@H](CN(C=O)C3=CC=C(C(=O)N[C@@H](CCC(=O)[O-])C(=O)[O-])C=C3)CN2)C(=O)N1
- ATP (MNXM3; chebi:30616), C10H12N5O13P3, charge -4, SMILES NC1=NC=NC2=C1N=CN2[C@@H]1O[C@H](COP(=O)([O-])OP(=O)([O-])OP(=O)([O-])[O-])[C@@H](O)[C@H]1O
- L-glutamate (MNXM741173; chebi:29985), C5H8NO4, charge -1, SMILES [NH3+][C@@H](CCC(=O)[O-])C(=O)[O-]
- H(+) (MNXM1; mnx:PROTON), H, charge 1, SMILES [H+]
- 10-formyltetrahydrofolate-[Glu](5) (MNXM3428; biggM:10fthf5glu), C40H45N11O19, charge -6, SMILES [H]/N=C1\N=C(O)C2=C(NCC(CN(C=O)C3=CC=C(C(=O)NC(CCC(=O)NC(CCC(=O)[O-])C(=O)NC(CCC(=O)[O-])C(=O)NC(CCC(=O)[O-])C(=O)NC(CCC(=O)[O-])C(=O)[O-])C(=O)[O-])C=C3)N2)N1
- ADP (MNXM40333; chebi:456216), C10H12N5O10P2, charge -3, SMILES NC1=NC=NC2=C1N=CN2[C@@H]1O[C@H](COP(=O)([O-])OP(=O)([O-])[O-])[C@@H](O)[C@H]1O
- phosphate (MNXM9; chebi:43474), HO4P, charge -2, SMILES [H]OP(=O)([O-])[O-]

The same reaction in each source database:
- BiGG FPGS7 (Folylpolyglutamate synthetase (10fthf)): 4 ADP C10H12N5O10P2 + 4 H+ + 4 Phosphate + 10-formyltetrahydrofolate-[Glu](5) = 10-Formyltetrahydrofolate + 4 ATP C10H12N5O13P3 + 4 L-Glutamate
- BiGG FPGS7m (Folylpolyglutamate synthetase (10fthf), mitochondrial): 4 ADP C10H12N5O10P2 + 4 H+ + 4 Phosphate + 10-formyltetrahydrofolate-[Glu](5) = 10-Formyltetrahydrofolate + 4 ATP C10H12N5O13P3 + 4 L-Glutamate
